A biochemical reaction

## Equation
Laricitrin + S-Adenosyl-L-methionine <=> Syringetin + S-Adenosyl-L-homocysteine

## Compounds
S-Adenosyl-L-methionine (C00019, C15H22N6O5S)
S-Adenosyl-L-homocysteine (C00021, C14H20N6O5S)
Syringetin (C11620, C17H14O8)
Laricitrin (C12633, C16H12O8)

## Substrate-product pairs
S-Adenosyl-L-methionine / S-Adenosyl-L-homocysteine (RC00003)
Syringetin / Laricitrin (RC00392)

## Pathways
Flavone and flavonol biosynthesis (map00944)
Biosynthesis of secondary metabolites (map01110)

Name of this reaction: S-adenosyl-L-methionine:myricetin O-methyltransferase
KEGG reaction R06816

## Enzymes
flavonoid 3',5'-methyltransferase (EC 2.1.1.267)

## Orthologs
flavonoid O-methyltransferase (AOMT, CROMT2, K13272)

## Cross-references
RHEA: 25636
